indole-3-acetate inactivation V

Source: MetaCyc pathway diagram

Identifier: PWY-5788

Processes:
1. ATP + phe + (indol-3-yl)acetate => diphosphate + AMP + H+ + IAA-Phe
   catalysed by: indole-3-acetyl amido synthetase; indole-3-acetyl-amido synthetase
2. IAA-Phe => 6-hydroxy-indole-3-acetyl-phenylalanine
3. ATP + val + (indol-3-yl)acetate => diphosphate + AMP + IAA-Val + H+
   catalysed by: indole-3-acetyl amido synthetase; indole-3-acetyl-amido synthetase
4. IAA-Val => 6-hydroxy-indole-3-acetyl-L-valine
